Organism: Clostridium botulinum (strain Alaska E43 / Type E3)

Sub-pathway: acetyl-CoA from myo-inositol
Step 2 of 7: Inosose dehydratase, gene iolE (CLH_1257), UniProt B2V4K2, EC 4.2.1.44
  scyllo-inosose = 3D-3,5/4-trihydroxycyclohexane-1,2-dione + H2O [RHEA:14065]
  Cofactors: glutathione, Co(2+), Mn(2+)
  Function: Catalyzes the dehydration of inosose (2-keto-myo-inositol, 2KMI or 2,4,6/3,5-pentahydroxycyclohexanone) to 3D-(3,5/4)-trihydroxycyclohexane-1,2-dione (D-2,3-diketo-4-deoxy-epi-inositol).
  Evidence for the pathway: by sequence model
Step 3 of 7: 3D-(3,5/4)-trihydroxycyclohexane-1,2-dione hydrolase, gene iolD (CLH_1255), UniProt B2V4K0, EC 3.7.1.22
  3D-3,5/4-trihydroxycyclohexane-1,2-dione + H2O = 5-deoxy-D-glucuronate + H(+) [RHEA:25836]
  Cofactors: Mg(2+), thiamine diphosphate
  Evidence for the pathway: by sequence model
Step 5 of 7: 5-dehydro-2-deoxygluconokinase, gene iolC (CLH_1253), UniProt B2V4J8, EC 2.7.1.92
  5-dehydro-2-deoxy-D-gluconate + ATP = 6-phospho-5-dehydro-2-deoxy-D-gluconate + ADP + H(+) [RHEA:13497]
  Function: Catalyzes the phosphorylation of 5-dehydro-2-deoxy-D-gluconate (2-deoxy-5-keto-D-gluconate or DKG) to 6-phospho-5-dehydro-2-deoxy-D-gluconate (DKGP).
  Evidence for the pathway: by sequence model

Pathway: myo-inositol degradation into acetyl-CoA (polyol metabolism) in Clostridium botulinum (strain Alaska E43 / Type E3).
